Inhibitory and activating signaling via FcARI after ligand binding
IgA and FcαRI: Versatile Players in Homeostasis, Infection, and Autoimmunity. Melissa Maria Johanna van Gool, et al. Immunotargets Ther. 2020;9:351-372. PMC7801909, Figure 1

Inhibitory and activating signaling via FcαRI after ligand binding. (A) Monomeric IgA (not complexed to an antigen) does not induce FcαRI cross-linking resulting in partial phosphorylation of immunoreceptor tyrosine-based activation motifs (ITAMs) and recruitment of Src homology region 2 domain‐containing phosphatase‐1 (SHP‐1). This results in inhibition of ITAM signaling, and impairs phosphorylation of spleen tyrosine kinase (Syk), LAT and ERK, which is initiated through signaling via other activating Fc receptors (like IgG-mediated Fcγ receptor activation). The exact binding of free dIgA to FcαRI, and concomitant signaling, has not yet been resolved. (B) IgA immune complexes (eg IgA-coated Escherichia coli) induce cross‐linking of FcαRI, resulting in ITAM phosphorylation of the associated FcR γ-chain. Phosphorylated ITAMs subsequently function as a docking site for signaling molecules such as Syk. Syk plays an essential role in initiating signaling pathways, including the Ras/Raf/MEK/MAPK pathway. Activation of signaling pathways results in pro‐inflammatory cellular functions such as phagocytosis, antibody‐dependent cellular cytotoxicity, respiratory burst, degranulation, antigen presentation, and release of NETS, cytokines and inflammatory mediators. Created with BioRender.com.

Possible Homo sapiens genes, matched automatically to the figure's text: MT-CO2, CD79A, SYK, PTPN6
